GMP biosynthesis in Clostridium botulinum (strain Hall / ATCC 3502 / NCTC 13319 / Type A)

Class: Purine metabolism

Sub-pathway: GMP from XMP (L-Gln route)
Step 1 of 1: GMP synthase [glutamine-hydrolyzing], gene guaA (CBO3295), UniProt A5I720, EC 6.3.5.2
  XMP + L-glutamine + ATP + H2O = GMP + L-glutamate + AMP + diphosphate + 2 H(+) [RHEA:11680]
  Function: Catalyzes the synthesis of GMP from XMP.
  Evidence for the pathway: by sequence model
